# Leukotriene-B(4) omega-hydroxylase 1 (gene CYP4F2, UniProt P78329, HMDBP01013, locus 19p13.12); also called CYPIVF2, Cytochrome P450 4F2, Cytochrome P450-LTB-omega, Leukotriene-B(4) 20-monooxygenase 1

Organism: Homo sapiens
EC: 1.14.14.1, 1.14.14.79, 1.14.14.94, 1.14.14.78
Location: Peripheral membrane protein; Peripheral membrane protein; Endoplasmic reticulum membrane; Microsome membrane
General function: Involved in monooxygenase activity
Specific function: Cytochromes P450 are a group of heme-thiolate monooxygenases. In liver microsomes, this enzyme is involved in an NADPH-dependent electron transport pathway. It oxidizes a variety of structurally unrelated compounds, including steroids, fatty acids, and xenobiotics.
Domains: p450 (PF00067)

## Reactions
reaction R03866 (experimental data)
reaction R07041 (experimental data)

## Associated metabolites
Heme; NADP; NADPH; Leukotriene B4; Oxygen; 20-Hydroxy-leukotriene B4; Water; 12-Keto-tetrahydro-leukotriene B4; 12(S)-Leukotriene B4; 18-Hydroxyarachidonic acid; Hydrogen Ion; Arachidonic acid; 20-Hydroxyeicosatetraenoic acid; vitamin K2

## Pathways
Acetaminophen  Action Pathway (SMP00710); Acetylsalicylic Acid Action Pathway (SMP00083); Antipyrine Action Pathway (SMP00692); Antrafenine Action Pathway (SMP00693); Arachidonic Acid Metabolism (SMP00075); Arachidonic acid metabolism (map00590); Bromfenac Action Pathway (SMP00102); Carprofen Action Pathway (SMP00694); Celecoxib Action Pathway (SMP00096); Diclofenac Action Pathway (SMP00093); Diflunisal Action Pathway (SMP00289); Etodolac Action Pathway (SMP00084); Etoricoxib Action Pathway (SMP00695); Fenoprofen Action Pathway (SMP00696); Flurbiprofen Action Pathway (SMP00697); Ibuprofen Action Pathway (SMP00086); Indomethacin Action Pathway (SMP00104); Ketoprofen Action Pathway (SMP00085); Ketorolac Action Pathway (SMP00098); Leukotriene C4 Synthesis Deficiency (SMP00353); Lornoxicam Action Pathway (SMP00700); Lumiracoxib Action Pathway (SMP00699); Magnesium salicylate Action Pathway (SMP00698); Mefenamic Acid Action Pathway (SMP00109); Meloxicam Action Pathway (SMP00106); Nabumetone Action Pathway (SMP00114); Naproxen Action Pathway (SMP00120); Nepafenac Action Pathway (SMP00702); Oxaprozin Action Pathway (SMP00113); Phenylbutazone Action Pathway (SMP00701); Piroxicam Action Pathway (SMP00077); Rofecoxib Action Pathway (SMP00087); Salicylate-sodium Action Pathway (SMP00708); Salicylic Acid Action Pathway (SMP00709); Salsalate Action Pathway (SMP00707); Sulindac Action Pathway (SMP00094); Suprofen Action Pathway (SMP00101); Tenoxicam Action Pathway (SMP00706); Tiaprofenic Acid Action Pathway (SMP00705); Tolmetin Action Pathway (SMP00704); Trisalicylate-choline Action Pathway (SMP00703); Valdecoxib Action Pathway (SMP00116)

## Gene Ontology
Biological process: drug metabolic process; very long-chain fatty acid metabolic process; xenobiotic metabolic process; renal water homeostasis; sodium ion homeostasis; epoxygenase P450 pathway; positive regulation of icosanoid secretion; pressure natriuresis; negative regulation of blood coagulation; negative regulation of icosanoid secretion; vitamin E metabolic process; vitamin K biosynthetic process
Cellular component: endoplasmic reticulum membrane; apical plasma membrane
Function: ion binding; cation binding; metal ion binding; binding; catalytic activity; transition metal ion binding; oxidoreductase activity; electron carrier activity; iron ion binding; monooxygenase activity; heme binding
Molecular function: electron carrier activity; iron ion binding; heme binding; alkane 1-monooxygenase activity; arachidonic acid epoxygenase activity; arachidonic acid omega-hydroxylase activity; leukotriene-B4 20-monooxygenase activity; alpha-tocopherol omega-hydroxylase activity; tocotrienol omega-hydroxylase activity; vitamin-K-epoxide reductase (warfarin-sensitive) activity
Process: metabolic process; oxidation reduction

## References
PMID 14702039, PMID 15489334, PMID 15057824, PMID 8026587, PMID 10492403, PMID 10860554